Reaction: Sphingomyelins + H2O = an N-acylsphing-4-enine 1-phosphate + choline
Not balanced or not checked.
Compounds:
- Sphingomyelins (MNXM682801; seedM:cpd28189), C9H19N2O6P*2, charge 0, SMILES [*]C(=O)N[C@@H](COP(=O)([O-])OCC[N+](C)(C)C)[C@@H]([*])O
- H2O (WATER; mnx:WATER), H2O, charge 0, SMILES [H]O[H]
- an N-acylsphing-4-enine 1-phosphate (MNXM741442; chebi:57674), C19H35NO6P*, charge -2, SMILES [*]C(=O)N[C@@H](COP(=O)([O-])[O-])[C@H](O)/C=C/CCCCCCCCCCCCC
- choline (MNXM90; chebi:15354), C5H14NO, charge 1, SMILES C[N+](C)(C)CCO

The same reaction in each source database:
- ModelSEED: H2O + Sphingomyelins = H+ + Choline + Ceramide phosphate

Names: sphingomyelin phosphodiesterase D; SPHINGOMYELIN-PHOSPHODIESTERASE-D-RXN.c; sphingomyelin ceramide-phosphohydrolase; sphingomyelinase D
EC numbers: 3.1.4.41 (sphingomyelin phosphodiesterase D)
Source identifiers: ModelSEED rxn27210
MetaNetX MNXR177991
